# mnr-1
Organism: Caenorhabditis elegans
Protein name: Menorin

Receptors in cell-cell communication lists:
1. dma-1: listed by Armingol 2022; Cell migration; membrane-bound; GRIN1 to Neuronal tran-mb R; literature supported